# References for The Type 9 Secretory System (T9SS) Family (TC 2.A.130)

Lauber, F., J.C. Deme, S.M. Lea, and B.C. Berks. (2018). Type 9 secretion system structures reveal a new protein transport mechanism. Nature 564: 77-82.
McBride, M.J. and Y. Zhu. (2013). Gliding motility and Por secretion system genes are widespread among members of the phylum bacteroidetes. J. Bacteriol. 195: 270-278.
Paillat, M., I. Lunar Silva, E. Cascales, and T. Doan. (2023). A journey with type IX secretion system effectors: selection, transport, processing and activities. Microbiology (Reading) 169:.
Veith, P.D., M.D. Glew, D.G. Gorasia, and E.C. Reynolds. (2017). Type IX secretion: the generation of bacterial cell surface coatings involved in virulence, gliding motility and the degradation of complex biopolymers. Mol. Microbiol. 106: 35-53.